Increased, locomotion leads to Increase, predation
Key event relationship 638, AOP-Wiki
Upstream event: Increased, locomotion
Downstream event: Increase, predation

Part of:
- 5-hydroxytryptamine transporter (5-HTT; SERT) inhibition leading to population decline (AOP 97)